cerkl (ZFIN:ZDB-GENE-070410-38)
Organism: Danio rerio
Type: Gene Ontology causal activity model

Annotated activities:
- cerkl acts causally upstream of or within retina layer formation [mutant phenotype: PMID 23671706]
- cerkl acts causally upstream of or within negative regulation of oxidative stress-induced intrinsic apoptotic signaling pathway [mutant phenotype: PMID 24735978]
- cerkl acts causally upstream of or within photoreceptor cell development [mutant phenotype: PMID 23671706]
- cerkl acts causally upstream of or within regulation of apoptotic cell clearance [mutant phenotype: PMID 28398482]
Other statements:
- cerkl (located in cytosol) [direct assay: PMID 23671706]
- cerkl (located in not nucleolus) [direct assay: PMID 23671706]
- cerkl (located in nucleus) [direct assay: PMID 23671706]